Text mining of the figure suggests these Homo sapiens genes: CD4, STAT6, TGFA
Text mining of the figure suggests these Mus musculus genes: Cd4, Stat6, Tgfa

Caption: Diagrammatic representation of possible mechanistic pathway for the induction of EGID. Allergens (Aero- or food-) procured by antigen presenting cells (APCs) are offered to the conventional (CD4+ T cells) and non-conventional T cells (iNKT cells). Based on our earlier reports and presented information in the review, we propose that both conventional CD4+T cells and non-conventional iNKT cells generate eosinophil active Th2 cytokines like IL-4, IL-5, IL-13. The iNKT cells require IL-15 and IL-18 for survival, proliferation and activation. The antigen presenting cells may be the major source of IL-15 and IL-18 to activate iNKT cells to initiate the disease process in a number of gastrointestinal disorders like EoE, EGE and EC. IL- 18 is a unique cytokine that has a role in a number of allergic diseases and recent publication indicates that IL-18 overexpression in the tissues promotes eosinophilic inflammation and tissue remodeling through the induction of TGFα/β. Our earlier publications and evidences presented in this review indicate that STAT5 and STAT6 regulate the activation of CD4+ T and iNKT cells, respectively. Interestingly, the role of eosinophil active Th2 cytokines and chemokines (eotaxins-1, and eotaxin-3) in gastrointestinal epithelial mucosa is critical in the accumulation of eosinophils into the esophagus (via eotaxin-3 involvement) and in the intestine and colon (via Eotaxin-1 involvement), respectively, which promotes EGID.
Paper: Elements Involved In Promoting Eosinophilic Gastrointestinal Disorders. Anshi Shukla, et al. J Genet Syndr Gene Ther. 2015 Aug;6(2):265. PMC5102338, F6
Pathway figure: Diagrammatic representation of possible mechanistic pathway for the induction of EGID
